Reaction: Zymosterol + NADPH + H+ <=> 5alpha-Cholest-8-en-3beta-ol + NADP+
KEGG reaction R07498

[Equation]
Zymosterol + NADPH + H+ <=> 5alpha-Cholest-8-en-3beta-ol + NADP+

[Compounds]
* NADPH (C00005, C21H30N7O17P3)
* NADP+ (C00006, C21H29N7O17P3)
* H+ (C00080, H)
* 5alpha-Cholest-8-en-3beta-ol (C03845, C27H46O)
* Zymosterol (C05437, C27H44O)

[Substrate-product pairs]
* NADPH / NADP+ (RC00001)
* 5alpha-Cholest-8-en-3beta-ol / Zymosterol (RC00522)

[Pathways]
* Steroid biosynthesis (map00100)
* Metabolic pathways (map01100)
* Biosynthesis of secondary metabolites (map01110)

[Modules]
* Cholesterol biosynthesis, FPP => cholesterol (M00101)

[Enzymes]
* Delta24-sterol reductase (EC 1.3.1.72)

[Orthologs]
* Delta24-sterol reductase (DHCR24, DWF1, K09828): human DHCR24; Arabidopsis DWF1

[Cross-references]
* RHEA: 36402
